Relations of Homo sapiens DSG1 in Comparative Toxicogenomics Database, through Pathway Commons
Pathway Commons computed the links between genes from records about chemicals. Many just mean that two genes share a chemical or a treatment in the cited papers.

DSG1 has its expression controlled by OSM.
DSG1 has its state changed by ABCB1 [PMID 23896426, 25728017]; ABCG2 [PMID 23896426, 37660740]; ALAD [PMID 16341691, 19515364, 20510440, 23896426, 30025905, 30081045]; ALDH2 [PMID 23896426, 28212632]; BACH1 [PMID 23896426, 36096218]; ESR1 [PMID 23896426, 31689473]; GCLC [PMID 23896426]; GCLM [PMID 23896426, 25728017]; GSTT1 [PMID 23896426, 25728017]; HECTD4 [PMID 23896426, 28212632]; MT1A [PMID 22995156, 23896426]; MT2A [PMID 20303360, 21328412, 22005883, 23896426]; MYL2 [PMID 23896426, 28212632]; SLC11A2 [PMID 12388109, 22562489, 23896426, 25483413, 28904291]; SLC39A14 [PMID 23896426, 28904291]; SLC39A8 [PMID 22345571, 23896426, 26102734, 34822840]; SLC47A1 [PMID 23896426, 27871888]; SLC47A2 [PMID 23896426, 27871888]; SLC4A7 [PMID 17687451, 23896426]; STIM1 [PMID 23896426, 24953315]; TNF [PMID 22345571, 23896426]; TRPC1 [PMID 23896426, 24953315]; TRPM7 [PMID 23896426, 32080757]; TRPV5 [PMID 23896426, 23968883]; TRPV6 [PMID 21146870, 23896426, 23968883].
DSG1 has its state changed by VDR [PMID 19515364, 20692022, 23433214, 23896426].
DSG1 is affected by 17beta-estradiol [PMID 31614463]; Arsenic [PMID 25304211, 32525701]; CGP 52608 [PMID 28238834]; Resveratrol [PMID 18089832]; U0126 [PMID 32076005]; antimonite [PMID 32076005]; arsenite(3-) [PMID 32076005]; avobenzone [PMID 31016361]; benzo[a]pyrene [PMID 27901495]; bis(2-ethylhexyl) phthalate [PMID 31163220]; cadmium atom; cortisol [PMID 32076005]; lead(0); levonorgestrel [PMID 19074003]; ouabain [PMID 17268060]; perfluorooctane-1-sulfonic acid [PMID 27153767]; pinosylvin [PMID 23333577]; ribonucleotide; sodium arsenite [PMID 29301061]; sodium dodecyl sulfate [PMID 31734321]; testosterone undecanoate [PMID 19074003]; triclosan [PMID 30510588].
DSG1 is in a complex with RORA.